cdh11 (ZFIN:ZDB-GENE-980526-170)
GO-CAM causal activity model. Organism: Danio rerio.

Annotated activities:
- cdh11 acts causally upstream of or within retinal ganglion cell axon guidance [PMID 22247003]
- cdh11 acts causally upstream of or within otolith development [PMID 19582870]
- cdh11 acts causally upstream of or within retina development in camera-type eye [PMID 22247003]